MNXR114060: epithienamycin-E,2-oxoglutarate:oxygen oxidoreductase (sulfoxidation)

Reaction: 2-oxoglutarate + epithienamycin E + O2 = CO2 + MM 4550 + succinate
Mass and charge balanced.
EC numbers: 1.14.20.-

The same reaction in each source database:
- KEGG R10742 (epithienamycin-E,2-oxoglutarate:oxygen oxidoreductase (sulfoxidation)): Epithienamycin E + 2-Oxoglutarate + Oxygen <=> MM 4550 + Succinate + CO2
- ModelSEED rxn40473 (epithienamycin-E,2-oxoglutarate:oxygen oxidoreductase (sulfoxidation)): O2 + 2-Oxoglutarate + MM13902 = CO2 + Succinate + MM 4550
